Reaction: H+ + UDP-N-acetyl-3-(1-carboxyvinyl)-D-glucosamine + 3'-NADPH <-> UDP-N-acetylmuramate + 3'-NADP+ (SABIO-RK)

Escherichia coli: UDP-N-acetylmuramate dehydrogenase (EC 1.3.1.98).
  - H+ + 3'-NADPH + UDP-N-acetyl-3-(1-carboxyvinyl)-D-glucosamine => 3'-NADP+ + UDP-N-acetylmuramate; rate law Michaelis-Menten; pH 8, 37 °C; concentration(3'-NADPH) 0 to 0.00025 M, kcat 49 ± 6 s^-1, Km(3'-NADPH) 0.00025 ± 5e-05 M, concentration(unknown compound) 0.001 mg/ml, concentration(UDP-N-acetyl-3-(1-carboxyvinyl)-D-glucosamine) 0.000125 M